Curated chemical-gene interactions, Comparative Toxicogenomics Database
Organism: Sus scrofa

The compound results in decreased expression of mRNA:
- NOS3 (PMID 16123675)

Compound: amprenavir (MeSH C095108)
